# class a rhodopsin aminergic 5 hydroxytryptamine
Organism: Homo sapiens
Source: GPCRdb, functional category of intercellular communication
Parent category: receptor

Members (12):
1. HTR1A, HTR1B, HTR1D, HTR1E, HTR1F, HTR2A, HTR2B, HTR2C, HTR4, HTR5A, HTR6, HTR7